# The Phage Portal Protein 2 (PPP2) Family (TC 1.W.2)

Transporter Classification Database family. Class 1: Channels/Pores; subclass 1.W: . Superfamily: Phage Portal Protein (PPP) Superfamily.

The Phage Portal Protein 2 (PPP2) Family The 90-nm-diameter capsid of coliphage T5 is organized with T=13 icosahedral geometry and encloses a double-stranded DNA genome that measures 121kbp. Its assembly follows a path similar to that of phage HK97 but yielding a larger structure that includes 775 subunits of the major head protein, 12 subunits of the portal protein and 120 subunits of the decoration protein. As for phage HK97, T5 encodes the scaffold function as an N-terminal extension (∆-domain) to the major head protein that is cleaved by the maturation protease after assembly of the initial prohead I form and prior to DNA packaging and capsid expansion. Although the major head protein alone is sufficient to assemble capsid-like particles, the yield is poor and includes many deformed structures. Huet et al. 2016 explored the role of both the portal and the protease in capsid assembly by generating constructs that include the major head protein and a combination of protease (wild type or an inactive mutant) and portal proteins and overexpressing them in E. coli. The results showed that the inactive protease mutant acts to trigger assembly of the major head protein, probably through binding to the ∆-domain, while the portal protein regulates assembly into the correct T=13 geometry. A cryo-electron microscopy reconstruction of prohead I including inactivated protease reveals density projecting from the prohead interior surface toward its center that is compatible with the ∆-domain, as well as additional internal density that has been assigned as the inactivated protease. These results reveal complexity in T5 beyond that of the HK97 system (Huet et al. 2016).